Design of chimeric Embden-Meyerhof (EM) pathway
Synthetic metabolic engineering-a novel, simple technology for designing a chimeric metabolic pathway. Xiaoting Ye, et al. Microb Cell Fact. 2012;11:120-120. PMC3512521, F2

Schematic illustration of design of chimeric Embden-Meyerhof (EM) pathway. The bacterial/eukaryotic classic EM pathway (left), modified EM pathway of Thermococcales archaea (center), and chimeric EM pathway constructed in this study (right) are illustrated. Reactions catalyzed by enzymes uniquely involved in the archaeal modified EM pathway are indicated by green arrows. Abbreviations used: G6P, glucose-6-phosphate; F6P, fructose-6-phosphate; FBP, fructose-1,6-bisphosphate; GAP, glyceraldehyde-3-phosphate; DHAP, dihydroxyacetone phosphate; 1,3-BPG, 1,3-bisphosphoglycerate; 3-PG, 3-phosphoglycerate; 2-PG, 2-phosphoglycerate; PEP, phosphoenolpyruvate; GK, glucose kinase; PGI, glucose-6-phosphate isomerase; PFK, 6-phosphofructokinase; FBA, fructose-bisphosphate aldolase; TIM, triosephosphate isomerase; PGM, phosphoglycerate mutase; ENO, enolase; PK, pyruvate kinase; MLDH, malate/lactate dehydrogenase, GAPOR, glyceraldehyde-3-phosphate ferredoxin oxidoreductase; GAPN, non-phosphorylating glyceraldehyde-3-phosphate dehydrogenase; GAPDH, glyceraldehyde-3-phosphate dehydrogenase; PGK, phosphoglycerate kinase; Fdox, oxidized ferredoxin; and Fdred, reduced ferredoxin.

Candidate Homo sapiens genes, from OCR of the figure and alias matching: WDTC1, DLK1, MFAP1, A4GALT, PRKG1, PAEP, RASA1, ENO1, ENO3, GAPDH, FBP1, FBXO3, ENO4, ENO2
